sult2st2 (ZFIN:ZDB-GENE-061117-5)
Organism: Danio rerio
Type: Gene Ontology causal activity model

Annotated activities:
- sult2st2 has sulfotransferase activity [PMID 17045951]